Plxnc1
Organism: Mus musculus
Protein name: Plexin-C1

Receptors in cell-cell communication lists:
1. Sema7a (Semaphorin-7A): listed by Baccin 2020; most lists have ligand and receptor the other way round; membrane ligand; curators' verdict: correct; PMID 29743476